Alpha-ribazole biosynthesis in Mycobacterium leprae (strain Br4923)

Class: Nucleoside biosynthesis

Sub-pathway: alpha-ribazole from 5,6-dimethylbenzimidazole
Step 1 of 2: Nicotinate-nucleotide--dimethylbenzimidazole phosphoribosyltransferase, gene cobT (MLBr00868), UniProt B8ZQK8, EC 2.4.2.21
  5,6-dimethylbenzimidazole + nicotinate beta-D-ribonucleotide = alpha-ribazole 5'-phosphate + nicotinate + H(+) [RHEA:11196]
  Function: Catalyzes the synthesis of alpha-ribazole-5'-phosphate from nicotinate mononucleotide (NAMN) and 5,6-dimethylbenzimidazole (DMB).
  Evidence for the pathway: by sequence model
